MNXR175543: 3,7-dimethylocta-1,6-dien-3-ol,hydrogen-donor:oxygen oxidoreductase (8-hydroxylating)

Reaction: NADH + linalool + H(+) + O2 = (6E)-8-hydroxylinalool + NAD(+) + H2O
Mass and charge balanced.
EC numbers: 1.14.13.-

The same reaction in each source database:
- ModelSEED rxn20038 (3,7-dimethylocta-1,6-dien-3-ol,hydrogen-donor:oxygen oxidoreductase (8-hydroxylating); LINALOOL-8-MONOOXYGENASE-RXN.c; linalool 8-monooxygenase): NADH + O2 + H+ + Linalools = H2O + NAD + (E)-3,7-Dimethylocta-1,6-diene-3,8-diol
- ModelSEED rxn39458 (linalool,NADH:oxygen oxidoreductase (8-hydroxylating)): NADH + O2 + H+ + Linalool = H2O + NAD + (E)-3,7-Dimethylocta-1,6-diene-3,8-diol
